Recon 2: Linoleate metabolism
Organism: Homo sapiens
24 reactions and 17 genes.

1. RE3258 (RE3258C), EC 3.3.2.9
   H2O + 12(13)-EpOME ⇌ 12,13-hydroxyoctadec-9(Z)-enoate  (cytosol)
   Genes: EPHX2
   Evidence: PMID 10933884

2. RE3260 (RE3260C), EC 2.4.1.17
   UDP-D-glucuronate + 12,13-hydroxyoctadec-9(Z)-enoate → H+ + UDP + 12-hydroxy-13-O-D-glucuronoside-octadec-9Z-enoate  (cytosol)
   Genes: UGT1A1
   Evidence: PMID 10933884

3. RE3264 (RE3264C), EC 2.4.1.17
   UDP-D-glucuronate + 12,13-hydroxyoctadec-9(Z)-enoate → H+ + UDP + 12-O-D-glucuronoside-13-hydroxyoctadec-9Z-enoate  (cytosol)
   Genes: UGT1A1
   Evidence: PMID 10933884

4. RE3258 (RE3258R), EC 3.3.2.9
   H2O + 12(13)-EpOME ⇌ 12,13-hydroxyoctadec-9(Z)-enoate  (endoplasmic reticulum)
   Genes: EPHX1
   Evidence: PMID 10933884

5. RE3260 (RE3260R), EC 2.4.1.17
   UDP-D-glucuronate + 12,13-hydroxyoctadec-9(Z)-enoate → H+ + UDP + 12-hydroxy-13-O-D-glucuronoside-octadec-9Z-enoate  (endoplasmic reticulum)
   Genes: (UGT1A9) or (UGT2B11) or (UGT2B17) or (UGT2B4) or (UGT2B7) or (UGT1A6) or (UGT1A4) or (UGT1A3) or (UGT1A5) or (UGT2B10) or (UGT2B15) or (UGT2B28) or (UGT1A7) or (UGT1A10) or (UGT1A1)
   Evidence: PMID 10933884

6. RE3264 (RE3264R), EC 2.4.1.17
   UDP-D-glucuronate + 12,13-hydroxyoctadec-9(Z)-enoate → H+ + UDP + 12-O-D-glucuronoside-13-hydroxyoctadec-9Z-enoate  (endoplasmic reticulum)
   Genes: (UGT1A9) or (UGT2B11) or (UGT2B17) or (UGT2B4) or (UGT2B7) or (UGT1A6) or (UGT1A4) or (UGT1A3) or (UGT1A5) or (UGT2B10) or (UGT2B15) or (UGT2B28) or (UGT1A7) or (UGT1A10) or (UGT1A1)
   Evidence: PMID 10933884

7. RE3259 (RE3259C), EC 3.3.2.9
   H2O + 9(10)-EpOME ⇌ 9,10-hydroxyoctadec-12(Z)-enoate  (cytosol)
   Genes: EPHX2
   Evidence: PMID 10933884

8. RE3261 (RE3261C), EC 2.4.1.17
   UDP-D-glucuronate + 9,10-hydroxyoctadec-12(Z)-enoate → H+ + UDP + 9-hydroxy-10-O-D-glucuronoside-12Z-octadecenoate  (cytosol)
   Genes: UGT1A1
   Evidence: PMID 10933884

9. RE3265 (RE3265C), EC 2.4.1.17
   UDP-D-glucuronate + 9,10-hydroxyoctadec-12(Z)-enoate → H+ + UDP + 10-hydroxy-octadec-12Z-enoate-9-beta-D-glucuronide  (cytosol)
   Genes: UGT1A1
   Evidence: PMID 10933884

10. RE3259 (RE3259R), EC 3.3.2.9
   H2O + 9(10)-EpOME ⇌ 9,10-hydroxyoctadec-12(Z)-enoate  (endoplasmic reticulum)
   Genes: EPHX1
   Evidence: PMID 10933884

11. RE3261 (RE3261R), EC 2.4.1.17
   UDP-D-glucuronate + 9,10-hydroxyoctadec-12(Z)-enoate → H+ + UDP + 9-hydroxy-10-O-D-glucuronoside-12Z-octadecenoate  (endoplasmic reticulum)
   Genes: (UGT1A9) or (UGT2B11) or (UGT2B17) or (UGT2B4) or (UGT2B7) or (UGT1A6) or (UGT1A4) or (UGT1A3) or (UGT1A5) or (UGT2B10) or (UGT2B15) or (UGT2B28) or (UGT1A7) or (UGT1A10) or (UGT1A1)
   Evidence: PMID 10933884

12. RE3265 (RE3265R), EC 2.4.1.17
   UDP-D-glucuronate + 9,10-hydroxyoctadec-12(Z)-enoate → H+ + UDP + 10-hydroxy-octadec-12Z-enoate-9-beta-D-glucuronide  (endoplasmic reticulum)
   Genes: (UGT1A9) or (UGT2B11) or (UGT2B17) or (UGT2B4) or (UGT2B7) or (UGT1A6) or (UGT1A4) or (UGT1A3) or (UGT1A5) or (UGT2B10) or (UGT2B15) or (UGT2B28) or (UGT1A7) or (UGT1A10) or (UGT1A1)
   Evidence: PMID 10933884

13. RE3409 (RE3409C), EC 1.13.11.45
   O2 + linoleate → 11-HpODE  (cytosol)
   Evidence: PMID 11686005

14. RE3410 (RE3410C)
   H+ + 9,10-12,13-diepoxy-octadecanoate → H2O + 12,13-epoxy-9-alkoxy-10E-octadecenoate  (cytosol)
   Evidence: PMID 11408659, 11686005 Closed in the default model.

15. RE3408 (RE3408C)
   H+ + 12,13-epoxy-9-alkoxy-10E-octadecenoate ⇌ trans-4,5-epoxy-2(E)-decenal + octanoate radical  (cytosol)
   Evidence: PMID 11742529

16. RE3411 (RE3411C)
   H2O + 13(S)-HPODE(1-) ⇌ 4-hydroperoxy-2-nonenal + nonanoate  (cytosol)
   Evidence: PMID 11408659, 11686005

17. RE2346 (RE2346C)
   4-hydroperoxy-2-nonenal ⇌ H2O + 4-oxo-2-nonenal  (cytosol)
   Evidence: PMID 11408659, 11686005

18. RE3420 (RE3420C)
   1-hydroperoxy-8-carboxyoctyl 3,4-epoxynon-(2E)-enyl ether ⇌ 3 H+ + 4-oxo-2-nonenal + Azelaic acid  (cytosol)
   Evidence: PMID 11408659, 11686005

19. RE3417 (RE3417C)
   1-hydroperoxy-8-carboxyoctyl 3,4-epoxynon-(2E)-enyl ether ⇌ H+ + 3,4-epoxynonanal + Azelaic acid  (cytosol)
   Evidence: PMID 11408659, 11686005

20. RE3413 (RE3413C)
   4-hydroxy-2-nonenal ⇌ 3,4-epoxynonanal  (cytosol)
   Evidence: PMID 11408659, 11686005

21. RE3412 (RE3412C)
   O2 + 9,10-12,13-diepoxy-octadecanoate → 1-hydroperoxy-8-carboxyoctyl 3,4-epoxynon-(2E)-enyl ether  (cytosol)
   Evidence: PMID 11408659, 11686005

22. RE3414 (RE3414C)
   13-oxy radical-octadecadienoate ⇌ pentyl radical + 13-oxo-9Z,11E-tridecadienoate  (cytosol)
   Evidence: PMID 11742529

23. RE3415 (RE3415C)
   13-oxy radical-octadecadienoate ⇌ 12,13-epoxylinoleic acid radical  (cytosol)
   Evidence: PMID 11742529

24. RE3407 (RE3407C)
   O2 + L-ascorbate + 12,13-epoxylinoleic acid radical → monodehydroascorbate(1-) + 12,13-epoxy-9-hydroperoxy-10E-octadecenoate  (cytosol)
   Evidence: PMID 11742529